# IscR regulon

Organism: Silicibacter pomeroyi DSS-3
Source: RegPrecise 3
Regulator type: Transcription factor
Regulation mode: repressor (activator)
Size: 10 genes in 5 operons
Method: comparative genomics reconstruction; positions are relative to the first gene's start codon

Regulated operons:
- iscR. Site: CTTGACGAATTCCCTCGGG at -141 (score 4.1). Genes: iscR (SPO2025): Iron-sulfur cluster regulator IscR, Rrf2 family.
- hemP-SPO0790. Site: GGCGACAAAAATAGTCAGG at -99 (score 4.6). Genes: hemP (SPO0789): Hemin uptake protein HemP; SPO0790: hypothetical protein.
- irpA-hmuX-COG3488-COG3489-COG3490. Site: ACTGACAAATTTAGTCAGA at -88 (score 5.2). Genes: irpA (SPO0086): Iron-regulated protein A precursor; hmuX (SPO0087): hypothetical porin; COG3488 (SPO0088): Probable thiol oxidoreductase with 2 cytochrome c heme-binding sites; COG3489 (SPO0089): Predicted periplasmic lipoprotein; COG3490 (SPO0090): Uncharacterised conserved protein UCP028101.
- fbpB. Site: TCCGACTAAACTGGTCGAT at -27 (score 4.1). Genes: fbpB (SPO3288): Ferric iron ABC transporter, permease protein.
- fbpA. Site: CCCGACTGAAATAATCAGT at -50 (score 4.7). Genes: fbpA (SPO3287): Ferric iron ABC transporter, iron-binding protein.

Biological process: Iron-sulfur cluster biogenesis; Iron homeostasis
Effector: Iron-sulfur cluster redox state; Iron ion, (Fe2+)
Regulator family: Rrf2
Regulator locus tag: SPO2025
Regulog: IscR - Rhodobacterales
